Pathway figure: Signaling within the JAK-STAT pathway in bovine monocytes and M
Paper: Mycobacterium avium subsp. paratuberculosis Inhibits Gamma Interferon-Induced Signaling in Bovine Monocytes: Insights into the Cellular Mechanisms of Johne's Disease. Ryan J. Arsenault, et al. Infect Immun. 2012 Sep;80(9):3039-3048. PMC3418731, F3
Candidate Homo sapiens genes, from OCR of the figure and alias matching: IL16, IL1A, IL2RB, IL7R, IL4R, IFNAR1, JAK1, JAK2, TYK2, GRB2, STAT4, STAT3, STAT6, STAT1, STAT2

Caption: Signaling within the JAK-STAT pathway in bovine monocytes and M. avium subsp. paratuberculosis-infected bovine monocytes in response to IFN stimulation. Protein members of the JAK-STAT pathway are color coded with respect to fold change in differential phosphorylation. Red indicates increased phosphorylation, green indicates decreased phosphorylation, and white indicates no change. (A) Differential phosphorylation of JAK-STAT intermediates following IFN-γ in bovine monocytes. (B) Relative degrees of phosphorylation of M. avium subsp. paratuberculosis-infected versus uninfected bovine monocytes following IFN-γ stimulation. Diagrams were produced using the cytoscape visualization option of InnateDB.
